Pathway: D-alanine biosynthesis
Organism: Clostridium perfringens (strain SM101 / Type A)

Class: Amino-acid biosynthesis

Sub-pathway: D-alanine from L-alanine
Step 1 of 1: Alanine racemase, gene alr (CPR_0852), UniProt Q0SUN0, EC 5.1.1.1
  L-alanine = D-alanine [RHEA:20249]
  Cofactors: pyridoxal 5'-phosphate
  Function: Catalyzes the interconversion of L-alanine and D-alanine. May also act on other amino acids.
  Evidence for the pathway: by sequence model
